Pathway: L-valine biosynthesis
Organism: Salmonella paratyphi C (strain RKS4594)

Class: Amino-acid biosynthesis

Sub-pathway: L-valine from pyruvate
Step 2 of 4: Ketol-acid reductoisomerase (NADP(+)), gene ilvC (SPC_4022), UniProt C0Q2V3, EC 1.1.1.86
  (2R)-2,3-dihydroxy-3-methylbutanoate + NADP(+) = (2S)-2-acetolactate + NADPH + H(+) [RHEA:22068]
  (2R,3R)-2,3-dihydroxy-3-methylpentanoate + NADP(+) = (S)-2-ethyl-2-hydroxy-3-oxobutanoate + NADPH + H(+) [RHEA:13493]
  Cofactors: Mg(2+)
  Function: Involved in the biosynthesis of branched-chain amino acids (BCAA). Catalyzes an alkyl-migration followed by a ketol-acid reduction of (S)-2-acetolactate (S2AL) to yield (R)-2,3-dihydroxy-isovalerate. In the isomerase reaction, S2AL is rearranged via a Mg-dependent methyl migration to produce 3-hydroxy-3-methyl-2-ketobutyrate (HMKB). In the reductase reaction, this 2-ketoacid undergoes a metal-dependent reduction by NADPH to yield (R)-2,3-dihydroxy-isovalerate.
  Evidence for the pathway: by sequence model
Step 3 of 4: Dihydroxy-acid dehydratase, gene ilvD (SPC_4017), UniProt C0Q2U8, EC 4.2.1.9
  (2R)-2,3-dihydroxy-3-methylbutanoate => 3-methyl-2-oxobutanoate + H2O [RHEA:24809]
  (2R,3R)-2,3-dihydroxy-3-methylpentanoate => (S)-3-methyl-2-oxopentanoate + H2O [RHEA:27694]
  Cofactors: [2Fe-2S] cluster, Mg(2+)
  Evidence for the pathway: by sequence model
